PCGF2 (polycomb group ring finger 2)
Homo sapiens, PhosphoSitePlus regulatory sites

Protein type: Transcription factor; UBIQUITIN LIGASE; Ubiquitin conjugating system; Ubiquitin ligase
UniProt: P35227

Modified sites with a known effect (1):
- T334 phosphorylation: TSRGRKMtVNGAPVP | function: molecular association, regulation; ubiquitination | process: carcinogenesis, induced; cell motility, induced; cell growth, induced; transcription, induced | protein binding: PHC1 (disrupted); CBX8 (disrupted) | other binding: DNA (disrupted) | note: inhibits H2A ubiquitination | PMID 33664452
